Pathway: chorismate biosynthesis
Organism: Scheffersomyces stipitis (strain ATCC 58785 / CBS 6054 / NBRC 10063 / NRRL Y-11545) (Yeast) (Pichia stipitis)

Class: Metabolic intermediate biosynthesis

Sub-pathway: chorismate from D-erythrose 4-phosphate and phosphoenolpyruvate
Step 2 of 7: Pentafunctional AROM polypeptide, gene ARO1, UniProt A3LSZ2, EC 4.2.3.4, 2.5.1.19, 2.7.1.71, 4.2.1.10, 1.1.1.25
  7-phospho-2-dehydro-3-deoxy-D-arabino-heptonate = 3-dehydroquinate + phosphate [RHEA:21968]
  3-dehydroquinate = 3-dehydroshikimate + H2O [RHEA:21096]
  shikimate + NADP(+) = 3-dehydroshikimate + NADPH + H(+) [RHEA:17737]
  shikimate + ATP = 3-phosphoshikimate + ADP + H(+) [RHEA:13121]
  3-phosphoshikimate + phosphoenolpyruvate = 5-O-(1-carboxyvinyl)-3-phosphoshikimate + phosphate [RHEA:21256]
  Cofactors: Zn(2+)
  Location: Cytoplasm
  Evidence for the pathway: by sequence model
Step 3 of 7: Pentafunctional AROM polypeptide, gene ARO1, UniProt A3LSZ2, EC 4.2.3.4, 2.5.1.19, 2.7.1.71, 4.2.1.10, 1.1.1.25
  7-phospho-2-dehydro-3-deoxy-D-arabino-heptonate = 3-dehydroquinate + phosphate [RHEA:21968]
  3-dehydroquinate = 3-dehydroshikimate + H2O [RHEA:21096]
  shikimate + NADP(+) = 3-dehydroshikimate + NADPH + H(+) [RHEA:17737]
  shikimate + ATP = 3-phosphoshikimate + ADP + H(+) [RHEA:13121]
  3-phosphoshikimate + phosphoenolpyruvate = 5-O-(1-carboxyvinyl)-3-phosphoshikimate + phosphate [RHEA:21256]
  Cofactors: Zn(2+)
  Location: Cytoplasm
  Function: The AROM polypeptide catalyzes 5 consecutive enzymatic reactions in prechorismate polyaromatic amino acid biosynthesis.
  Evidence for the pathway: by sequence model
Step 4 of 7: Pentafunctional AROM polypeptide, gene ARO1, UniProt A3LSZ2, EC 4.2.3.4, 2.5.1.19, 2.7.1.71, 4.2.1.10, 1.1.1.25
  7-phospho-2-dehydro-3-deoxy-D-arabino-heptonate = 3-dehydroquinate + phosphate [RHEA:21968]
  3-dehydroquinate = 3-dehydroshikimate + H2O [RHEA:21096]
  shikimate + NADP(+) = 3-dehydroshikimate + NADPH + H(+) [RHEA:17737]
  shikimate + ATP = 3-phosphoshikimate + ADP + H(+) [RHEA:13121]
  3-phosphoshikimate + phosphoenolpyruvate = 5-O-(1-carboxyvinyl)-3-phosphoshikimate + phosphate [RHEA:21256]
  Cofactors: Zn(2+)
  Location: Cytoplasm
  Evidence for the pathway: by sequence model
Step 5 of 7: Pentafunctional AROM polypeptide, gene ARO1, UniProt A3LSZ2, EC 4.2.3.4, 2.5.1.19, 2.7.1.71, 4.2.1.10, 1.1.1.25
  7-phospho-2-dehydro-3-deoxy-D-arabino-heptonate = 3-dehydroquinate + phosphate [RHEA:21968]
  3-dehydroquinate = 3-dehydroshikimate + H2O [RHEA:21096]
  shikimate + NADP(+) = 3-dehydroshikimate + NADPH + H(+) [RHEA:17737]
  shikimate + ATP = 3-phosphoshikimate + ADP + H(+) [RHEA:13121]
  3-phosphoshikimate + phosphoenolpyruvate = 5-O-(1-carboxyvinyl)-3-phosphoshikimate + phosphate [RHEA:21256]
  Cofactors: Zn(2+)
  Location: Cytoplasm
  Evidence for the pathway: by sequence model
Step 6 of 7: Pentafunctional AROM polypeptide, gene ARO1, UniProt A3LSZ2, EC 4.2.3.4, 2.5.1.19, 2.7.1.71, 4.2.1.10, 1.1.1.25
  7-phospho-2-dehydro-3-deoxy-D-arabino-heptonate = 3-dehydroquinate + phosphate [RHEA:21968]
  3-dehydroquinate = 3-dehydroshikimate + H2O [RHEA:21096]
  shikimate + NADP(+) = 3-dehydroshikimate + NADPH + H(+) [RHEA:17737]
  shikimate + ATP = 3-phosphoshikimate + ADP + H(+) [RHEA:13121]
  3-phosphoshikimate + phosphoenolpyruvate = 5-O-(1-carboxyvinyl)-3-phosphoshikimate + phosphate [RHEA:21256]
  Cofactors: Zn(2+)
  Location: Cytoplasm
  Function: The AROM polypeptide catalyzes 5 consecutive enzymatic reactions in prechorismate polyaromatic amino acid biosynthesis.
  Evidence for the pathway: by sequence model
